# Nardostachytis rhizoma
KEGG drug D09122
Also called: Nardostachys root

## Properties
* Source: Nardostachys chinensis
* Component: Valeranone, d-Nardostachone, Jatamansin, Oroselol

## Efficacy
* Analgesic, Sedative

## Classification
* Risk category of Japanese OTC drugs > Second-class OTC drugs > Crude drugs > Nardostachys root
* Crude drugs > Dicot plants: asterids > Valerianaceae (valerian family)

## Comment
* Valerianaceae (valerian family) Nardostachys root and rhizome

## Cross-references
* PubChem: 96025802
